azo rubin S
Homo sapiens, Comparative Toxicogenomics Database, MeSH C006671

Interactions in context:
- HNMT gene SNP affects the susceptibility to [6-hydroxy-5-((p- sulfophenyl)azo)-2-naphthalenesulfonic acid disodium salt co-treated with azo rubin S co-treated with quinoline yellow co-treated with Allura Red AC Dye co-treated with Sodium Benzoate] (PMID 20551163)
- HNMT gene SNP affects the susceptibility to [6-hydroxy-5-((p- sulfophenyl)azo)-2-naphthalenesulfonic acid disodium salt co-treated with azo rubin S co-treated with Tartrazine co-treated with ponceau 4R co-treated with Sodium Benzoate] (PMID 20551163)
- SLC6A3 gene SNP affects the susceptibility to [6-hydroxy-5-((p- sulfophenyl)azo)-2-naphthalenesulfonic acid disodium salt co-treated with azo rubin S co-treated with quinoline yellow co-treated with Allura Red AC Dye co-treated with Sodium Benzoate] (PMID 20551163)
- SLC6A3 gene SNP affects the susceptibility to [6-hydroxy-5-((p- sulfophenyl)azo)-2-naphthalenesulfonic acid disodium salt co-treated with azo rubin S co-treated with Tartrazine co-treated with ponceau 4R co-treated with Sodium Benzoate] (PMID 20551163)

Effects on cell and tissue processes:
- azo rubin S affects behavior, in Brain (PMID 3395307)
- [HNMT gene SNP affects the susceptibility to [6-hydroxy-5-((p- sulfophenyl)azo)-2-naphthalenesulfonic acid disodium salt co-treated with azo rubin S co-treated with quinoline yellow co-treated with Allura Red AC Dye co-treated with Sodium Benzoate]] which affects behavior (PMID 20551163)
- [HNMT gene SNP affects the susceptibility to [6-hydroxy-5-((p- sulfophenyl)azo)-2-naphthalenesulfonic acid disodium salt co-treated with azo rubin S co-treated with Tartrazine co-treated with ponceau 4R co-treated with Sodium Benzoate]] which affects behavior (PMID 20551163)
- [SLC6A3 gene SNP affects the susceptibility to [6-hydroxy-5-((p- sulfophenyl)azo)-2-naphthalenesulfonic acid disodium salt co-treated with azo rubin S co-treated with quinoline yellow co-treated with Allura Red AC Dye co-treated with Sodium Benzoate]] which affects behavior (PMID 20551163)
- [SLC6A3 gene SNP affects the susceptibility to [6-hydroxy-5-((p- sulfophenyl)azo)-2-naphthalenesulfonic acid disodium salt co-treated with azo rubin S co-treated with Tartrazine co-treated with ponceau 4R co-treated with Sodium Benzoate]] which affects behavior (PMID 20551163)
- azo rubin S affects icosanoid metabolic process, in Neutrophils (PMID 29290353)
- [azo rubin S affects icosanoid metabolic process] which results in increased abundance of F2-Isoprostanes, in Neutrophils (PMID 29290353)
- azo rubin S results in increased irritable aggressive behavior, in Brain (PMID 3395307)
- azo rubin S affects leukotriene metabolic process, in Neutrophils (PMID 29290353)
- [azo rubin S affects leukotriene metabolic process] which results in increased abundance of Leukotriene B4, in Neutrophils (PMID 29290353)
- azo rubin S results in increased leukotriene production involved in inflammatory response, in Neutrophils (PMID 29290353)
- azo rubin S results in increased prostaglandin production involved in inflammatory response, in Neutrophils (PMID 29290353)
- azo rubin S results in decreased viral process, in Muscles, Cell Line, Tumor (PMID 31167919)
